Organism: Marinobacter sp. ELB17
Source: RegPrecise 3
Regulator type: Transcription factor
Regulation mode: activator
Size: 10 genes in 2 operons
Method: comparative genomics reconstruction; positions are relative to the first gene's start codon

Regulated operons:
Operon merP-merF-merA-merP2
  Site: ATTCCGTAGCTGACTACGGGAG at -220 (score 5.7)
  merP (MELB17_23165): Periplasmic mercury(+2) binding protein
  merF (MELB17_23160): Putative mercury resistance protein
  merA (MELB17_23155): Mercuric ion reductase (EC 1.16.1.1)
  merP2 (MELB17_23150): Periplasmic mercury(+2) binding protein
Operon merT-merP-merF-merA-merB-merD
  Site: ATTCCGTAGCTGACTACGGGAG at -65 (score 5.7)
  merT (MELB17_00680): Mercury uptake inner membane protein
  merP (MELB17_00675): Periplasmic mercury(+2) binding protein
  merF (MELB17_00670): Putative mercury resistance protein
  merA (MELB17_00665): Mercuric ion reductase (EC 1.16.1.1)
  merB (MELB17_00660): Organomercurial lyase (EC 4.99.1.2)
  merD (MELB17_00655): Mercuric resistance operon coregulator

Regulon: MerR regulon
Biological process: Mercury resistance
Effector: Mercury ion, (Hg2+)
Regulator family: MerR
Regulator locus tag: MELB17_23170, MELB17_00685
Regulog: MerR - Oceanospirillales/Alteromonadales
